Curated chemical-gene interactions, Comparative Toxicogenomics Database
Organism: Mus musculus

The compound results in increased secretion of protein:
- Ifng, Il2, Il6 (PMID 22245253)

Effects on cell and tissue processes:
- the compound results in increased positive regulation of lymphocyte proliferation, in Lymph Nodes (PMID 33301901)

Compound: diphenylcarboxylate (MeSH C062963)
